TRNA-queuosine biosynthesis in Neisseria meningitidis serogroup C (strain 053442)

Class: tRNA modification

Member: S-adenosylmethionine:tRNA ribosyltransferase-isomerase, gene queA (NMCC_0363), UniProt A9M1H2, EC 2.4.99.17
  7-aminomethyl-7-carbaguanosine(34) in tRNA + S-adenosyl-L-methionine = epoxyqueuosine(34) in tRNA + adenine + L-methionine + 2 H(+) [RHEA:32155]
  Location: Cytoplasm
  Function: Transfers and isomerizes the ribose moiety from AdoMet to the 7-aminomethyl group of 7-deazaguanine (preQ1-tRNA) to give epoxyqueuosine (oQ-tRNA).
  Evidence for the pathway: by sequence model
Member: Queuine tRNA-ribosyltransferase, gene tgt (NMCC_0678), UniProt A9M374, EC 2.4.2.29
  7-aminomethyl-7-carbaguanine + guanosine(34) in tRNA = 7-aminomethyl-7-carbaguanosine(34) in tRNA + guanine [RHEA:24104]
  Cofactors: Zn(2+)
  Evidence for the pathway: by sequence model
